MNXR171633: S-methyl-5-thioribose kinase

Reaction: 5-deoxy-D-ribose + ATP = H(+) + ADP + 5-deoxy-alpha-D-ribose 1-phosphate
Mass and charge balanced.
Compounds:
- 5-deoxy-D-ribose (MNXM1364503; chebi:149540), C5H10O4, charge 0, SMILES C[C@H]1OC(O)[C@H](O)[C@@H]1O
- ATP (MNXM3; chebi:30616), C10H12N5O13P3, charge -4, SMILES NC1=NC=NC2=C1N=CN2[C@@H]1O[C@H](COP(=O)([O-])OP(=O)([O-])OP(=O)([O-])[O-])[C@@H](O)[C@H]1O
- H(+) (MNXM1; mnx:PROTON), H, charge 1, SMILES [H+]
- ADP (MNXM40333; chebi:456216), C10H12N5O10P2, charge -3, SMILES NC1=NC=NC2=C1N=CN2[C@@H]1O[C@H](COP(=O)([O-])OP(=O)([O-])[O-])[C@@H](O)[C@H]1O
- 5-deoxy-alpha-D-ribose 1-phosphate (MNXM5554; chebi:58749), C5H9O7P, charge -2, SMILES C[C@H]1O[C@H](OP(=O)([O-])[O-])[C@H](O)[C@@H]1O
EC numbers: 2.7.1.100 (S-methyl-5-thioribose kinase)

The same reaction in each source database:
- MetaCyc RXN-21317: ATP + 5-deoxy-D-ribose => ADP + 5-deoxy-alpha-D-ribose 1-phosphate + H+
- Rhea 61288: 5-deoxy-D-ribose + ATP = 5-deoxy-alpha-D-ribose 1-phosphate + ADP + H(+)
